Synthesis, storage, and release of BDNF
Activity-dependent dendritic release of BDNF and biological consequences. Nicola Kuczewski, et al. Mol Neurobiol. 2009 Feb;39(1):37-49. PMC5352827, F2

Synthesis, storage, and release of BDNF. a The pre-pro-BDNF is synthesized and sequestered in the endoplasmic reticulum (ER). Pro-BDNF then transits the Golgi apparatus and accumulates in membrane stacks of the trans-Golgi network. The trans-Golgi network can be thought of as a major protein sorting station inside the cell. At this point, two types of secretory pathways exist. Secretion via the constitutive pathway does not rely on extracellular signals or any triggering events. In the regulated pathway, fusion of the secretory granules with the plasma membrane is triggered by an intracellular rise in Ca2+. The binding of the pro form with sortiline and the mature form with carboxipeptidase E is required to address the pro-BDNF in the regulated pathway (modified from Fig. 2 in []; with permission. b Scheme of the signaling involved in postsynaptic regulated BDNF secretion. BDNF secretion required a postsynaptic rise in intracellular Ca2+ concentration. This Ca2+ rise can result from an influx through voltage-dependent Ca2+ channels (VDCCs) or NMDA receptors upon membrane depolarization or from activation of internal Ca2+ stores (IP3-R) following the activation of metabotropic glutamatergic receptors (mGluRs). The initial Ca2+ rise can be amplified by Ca2+-induced Ca2+ secretion via ryanodine receptors (Rya-Rs). Ca2+ activates CaMKII leading to the fusion of the secretory granules. Basal levels of PKA activation “gate” BDNF secretion
